Reaction class: C1x-C6a:N1y+*+*-*+O6a+O6a:C1x-C1b; N1y-N1b:C1x-*:C1x+C1y-C1b+C1y
KEGG reaction class RC02266 (atom-type changes at the reaction centre, the different atoms and the matched atoms)

Substrate-product pairs
APC / Irinotecan

Reactions
Irinotecan <=> APC (R08256)

Orthologs
cytochrome P450 family 3 subfamily A4 [EC:1.14.13.32 1.14.14.55 1.14.14.56 1.14.14.57 1.14.14.73 1.14.14.-] (K17689)
